cGAS-like receptors: new RNA sensors in Drosophila
cGAS-like receptors: new RNA sensors in Drosophila. Yao Fan, et al. Signal Transduct Target Ther. 2021;6:370. PMC8546065, F1

Functions of cGAS-like receptors (cGLRs) in Drosophila immune responses. cGLR1 and cGLR2 are two cGLRs in Drosophila, cGLR1 can response to RNA/DNA virus, while cGLR2 is not definite. The details of DNA virus activating cGLRs are not clear. cGLR1 requires dsRNA to be activated and synthesize 3ʹ2ʹ-cGAMP as a second messenger. The ligand of cGLR2 is unknown, while it can trigger antiviral immunity through synthesizing 3ʹ2ʹ-cGAMP and 2ʹ3ʹ-cGAMP. Sting-dependent pathway is activated after combining the second messengers

Possible Drosophila melanogaster genes, matched automatically to the figure's text: ww, cGlr1, Sting, cGlr2
